RHEA:21624: FMN reductase (NADPH)

Enzyme classification: EC 1.5.1.38, FMN reductase (NADPH); EC 1.5.1.39, FMN reductase [NAD(P)H]
Equation: FMNH2 + NADP(+) = FMN + NADPH + 2 H(+)
Left side:
- FMNH2 [FMNH2(2−)]: CHEBI:57618; formula C17H21N4O9P, charge -2; SMILES Cc1cc2c(cc1C)N(C[C@H](O)[C@H](O)[C@H](O)COP(=O)([O-])[O-])c1[nH]c(=O)[nH]c(=O)c1N2
- NADP(+) [NADP(3−)]: CHEBI:58349; formula C21H25N7O17P3, charge -3; SMILES NC(=O)c1ccc[n+]([C@@H]2O[C@H](COP(=O)([O-])OP(=O)([O-])OC[C@H]3O[C@@H](n4cnc5c(N)ncnc54)[C@H](OP(=O)([O-])[O-])[C@@H]3O)[C@@H](O)[C@H]2O)c1
Right side:
- FMN [FMN(3−)]: CHEBI:58210; formula C17H18N4O9P, charge -3; SMILES Cc1cc2nc3c(=O)[n-]c(=O)nc-3n(C[C@H](O)[C@H](O)[C@H](O)COP(=O)([O-])[O-])c2cc1C
- NADPH [NADPH(4−)]: CHEBI:57783; formula C21H26N7O17P3, charge -4; SMILES NC(=O)C1=CN([C@@H]2O[C@H](COP(=O)([O-])OP(=O)([O-])OC[C@H]3O[C@@H](n4cnc5c(N)ncnc54)[C@H](OP(=O)([O-])[O-])[C@@H]3O)[C@@H](O)[C@H]2O)C=CC1
- 2 x H(+) [hydron]: CHEBI:15378; formula H, charge 1; SMILES [H+]
Reaction SMILES (left to right): CC1=C(C)C=C2C(=C1)NC1=C(NC(=O)NC1=O)N2C[C@H](O)[C@H](O)[C@H](O)COP(=O)([O-])[O-].NC(=O)C1=CC=C[N+]([C@@H]2O[C@H](COP(=O)([O-])OP(=O)([O-])OC[C@H]3O[C@@H](N4C=NC5=C4N=CN=C5N)[C@H](OP(=O)([O-])[O-])[C@@H]3O)[C@@H](O)[C@H]2O)=C1>>CC1=C(C)C=C2C(=C1)/N=C1/C(=O)[N-]C(=O)N=C1N2C[C@H](O)[C@H](O)[C@H](O)COP(=O)([O-])[O-].NC(=O)C1=CN([C@@H]2O[C@H](COP(=O)([O-])OP(=O)([O-])OC[C@H]3O[C@@H](N4C=NC5=C4N=CN=C5N)[C@H](OP(=O)([O-])[O-])[C@@H]3O)[C@@H](O)[C@H]2O)C=CC1.[H+].[H+]
Status: approved, chemically balanced.
Gene Ontology function: GO:0052873 FMN reductase (NADPH) activity
Cross-references: EcoCyc FMNREDUCT-RXN; MetaCyc FMNREDUCT-RXN; EcoCyc RXN-12444; MetaCyc RXN-12444; KEGG R05706

Enzymes curated in Swiss-Prot (24 proteins, 21 organisms):
- Aliivibrio fischeri (Vibrio fischeri): Major NAD(P)H-flavin oxidoreductase (P46072; physiological direction right-to-left; experimental; PMID:8033996, PMID:8206830)
- Bacillus subtilis (strain 168): nfrA1, FMN reductase (NADPH) (P39605; experimental; PMID:9836433); nfrA2, FMN reductase [NAD(P)H] (P94424; experimental; PMID:16229462)
- Homo sapiens (Human): BLVRB, Flavin reductase (NADPH) (P30043; physiological direction right-to-left; experimental; PMID:18241201)
- Neurospora crassa (strain ATCC 24698 / 74-OR23-1A / CBS 708.71 / DSM 1257 / FGSC 987): aro-2, Chorismate synthase aro-2 (Q12640; physiological direction right-to-left; experimental; PMID:11526120, PMID:14668332, PMID:18279385, PMID:4146266, PMID:4155270, PMID:7819217, PMID:7947820, PMID:8971708)
- Plasmodium falciparum (isolate 3D7): CS, Chorismate synthase (C6KT66; physiological direction right-to-left; experimental; PMID:31381947)
- Saccharomyces cerevisiae (strain ATCC 204508 / S288c) (Baker's yeast): ARO2, Chorismate synthase ARO2 (P28777; physiological direction right-to-left; experimental; PMID:8971708); LOT6, NAD(P)H-dependent FMN reductase LOT6 (Q07923)
- Streptomyces viridifaciens: vlmR, NADPH-flavin oxidoreductase (O34138; experimental; PMID:9287340)
- Toxoplasma gondii: AROC, Chorismate synthase (O02607; physiological direction right-to-left; experimental; PMID:17662045)
- Vibrio harveyi (Beneckea harveyi): frp, NADPH-flavin oxidoreductase (Q56691; physiological direction right-to-left; experimental; PMID:8206832)
- Aquarana catesbeiana (American bullfrog) (Rana catesbeiana): BLVRB, Flavin reductase (NADPH) (P55736; physiological direction right-to-left; by similarity)
- Arthrinium sp: atnL, NAD(P)H-dependent FMN reductase atnL (A0A455LLX4)
- Bos taurus (Bovine): BLVRB, Flavin reductase (NADPH) (P52556; physiological direction right-to-left; by similarity)
- Escherichia coli (strain K12): ssuE, FMN reductase (NADPH) (P80644)
- Mus musculus (Mouse): Blvrb, Flavin reductase (NADPH) (Q923D2; physiological direction right-to-left; by similarity)
- Nectria sp: ntnL, NAD(P)H-dependent FMN reductase ntnL (A0A455LN84)
- Plasmodium vivax (strain Salvador I): CS, Chorismate synthase (A5K264; physiological direction right-to-left; curator inference; PMID:31381947)
- Pseudomonas aeruginosa (strain ATCC 15692 / DSM 22644 / CIP 104116 / JCM 14847 / LMG 12228 / 1C / PRS 101 / PAO1): msuE, FMN reductase (NADPH) (O31038)
- Pseudomonas putida (Arthrobacter siderocapsulatus): ssuE, FMN reductase (NADPH) (O85762)
- Pseudomonas putida (strain ATCC 47054 / DSM 6125 / CFBP 8728 / NCIMB 11950 / KT2440): msuE, FMN reductase (NADPH) (Q88J85); ssuE, FMN reductase (NADPH) (Q88R97)
- Schizosaccharomyces pombe (strain 972 / ATCC 24843) (Fission yeast): SPCC4B3.06c, NAD(P)H-dependent FMN reductase C4B3.06c (Q9USJ6; by similarity)
- Verticillium dahliae (strain VdLs.17 / ATCC MYA-4575 / FGSC 10137) (Verticillium wilt): ARO2, Chorismate synthase ARO2 (G2XBQ9; physiological direction right-to-left; by similarity)

Literature: PMID:8885832, PMID:23827, PMID:10480865, PMID:6981058, PMID:9836433, PMID:880288, PMID:8206832, PMID:1175652, PMID:16229462, PMID:9772191, PMID:8990272
